FARSB: innate immunity interactions
Curated in InnateDB. Organism: Homo sapiens.

- Complex of 37 interactors (physical association). anti tag coimmunoprecipitation, epithelial cell, embryonic kidney cell line, PMID 21903422